GD1a (cpd02999) in ModelSEED biochemistry

formula C67H111N4O39R, charge -2, mass 1596.0; SMILES *C(=O)N[C@@H](CO[C@@H]1O[C@H](CO)[C@@H](O[C@@H]2O[C@H](CO)[C@H](O[C@@H]3O[C@H](CO)[C@H](O)[C@H](O[C@@H]4O[C@H](CO)[C@H](O)[C@H](O[C@]5(C(=O)[O-])C[C@H](O)[C@@H](NC(C)=O)[C@H]([C@H](O)[C@H](O)CO)O5)[C@H]4O)[C@H]3NC(C)=O)[C@H](O[C@]3(C(=O)[O-])C[C@H](O)[C@@H](NC(C)=O)[C@H]([C@H](O)[C@H](O)CO)O3)[C@H]2O)[C@H](O)[C@H]1O)[C@H](O)/C=C/CCCCCCCCCCCCC

Synonyms: GD1a-NeuAc-NeuGc; GD1a-NeuGc; IV3Neu5AcII3Neu5AcGg4Cer; N-ACETYLNEURAMINYL-ETCETERA-GLUCOSYLCERA; N-Acetylneuraminyl-D-galactosyl-N-acetyl-D-galactosaminyl-(N- acetylneuraminyl)-D-galactosyl-D-glucosylceramide; N-Acetylneuraminyl-D-galactosyl-N-acetyl-D-galactosaminyl-(N-acetylneuraminyl)-D-galactosyl-D-glucosylceramide; N-acetylneuraminyl-D-galactosyl-N-acetyl-D-galactosaminyl-(N-acetylneuraminyl)-D-galactosyl-D-glucosylceramide; NeuAc(alpha2-3)Gal(beta1-3)GalNAc(beta1-4)[NeuAc(alpha2-3)]Gal(beta1-4)Glc(beta1-1)Cer(2-)

KEGG C04927, G00111, G00127; MetaCyc N-ACETYLNEURAMINYL-ETCETERA-GLUCOSYLCERA; ChEBI 78445

Formed in:
- CMP-N-acetylneuraminate + GM1 <=> CMP + H+ + GD1a (rxn06758, EC 2.4.99.2, 2.4.99.4)
- Neu5Ac + GM1 <=> H2O + GD1a (rxn06760, EC 3.2.1.18)
- GM1 + N-Acetyl-alpha-neuraminate <=> H2O + GD1a (rxn15487, EC 3.2.1.18)
- GM1 + N-Acetyl-beta-neuraminate <=> H2O + GD1a (rxn15488, EC 3.2.1.18)
- CMP-N-acetylneuraminate + CPD-7188 <=> CMP + H+ + GD1a (rxn17631, EC 2.4.99.2)
- CMP-N-acetylneuraminate + GM1b <=> CMP + GD1a (rxn39557)
- H2O + GT1a <=> Neu5Ac + GD1a (rxn52631)
Consumed in:
- CMP-N-acetylneuraminate + GD1a <=> CMP + H+ + GT1a (rxn03184, EC 2.4.99.-, 2.4.99.8)
- CMP-N-acetylneuraminate + GD1a <=> CMP + H+ + GT1b (rxn03185, EC 2.4.99.8)
- CMP-N-acetylneuraminate + GD1a <=> CMP + GT1aalpha (rxn39547)
- CMP-N-acetylneuraminate + GD1a <=> CMP + H+ + ganglioside GT1aalpha (d18:1(4E)) (rxn51467)